# Ispd, isoprenoid synthase domain containing (Rattus norvegicus)

Lipid-related gene in the LIPID MAPS Proteome Database (LMP013557). Gene ID 493574. UniProt Q5S6T3.

Synonyms: Nip;
Alternate names: isoprenoid synthase domain-containing protein; notch1-induced protein; 2-C-methyl-D-erythritol 4-phosphate cytidylyltransferase-like protein;
Map Location: 6q16
EC Number: 2.7.7.-
Function: Required for protein O-linked mannosylation. Probably acts as a nucleotidyltransferase involved in synthesis of a nucleotide sugar. Required for dystroglycan O-mannosylation (By similarity)
Pathway: Protein modification; protein glycosylation.
Similarity: Belongs to the IspD family
GO function: nucleotidyltransferase activity (IEA)
GO process: axon guidance (IEA); isoprenoid biosynthetic process (IEA); protein O-linked mannosylation (ISS)
Domains: 2-C-methyl-D-erythritol 4-phosphate cytidylyltransferase; 4-diphosphocytidyl-2C-methyl-D-erythritol synthase, conserved site; Nucleotide-diphospho-sugar transferases